4-hydroxynonenoic acid
Mus musculus, Comparative Toxicogenomics Database, MeSH C406867

Interactions in context:
- [APC protein affects the oxidation of 4-hydroxy-2-nonenal] which affects the abundance of 4-hydroxynonenoic acid (PMID 21967605)
